conserved hypothetical protein (PA0759)

Organism: Pseudomonas aeruginosa PAO1
Location: Unknown
General function: glycine catabolic process
Specific function: aminomethyltransferase activity

Gene Ontology
Component: cytoplasm
Function: aminomethyltransferase activity
Process: glycine catabolic process